(3R)-3,4-epoxy-3-methylbut-1-ene (cpd34445) in ModelSEED biochemistry

formula C5H8O, charge 0, mass 84.118; SMILES C=C[C@]1(C)CO1; InChIKey FVCDMHWSPLRYAB-RXMQYKEDSA-N

Synonyms: (2R)-2-ethenyl-2-methyloxirane; (R)-2-methyl-2-vinyloxirane

MetaCyc CPD-19028; ChEBI 131720

Formed in:
- NADH + O2 + H+ + Isoprene => H2O + NAD + (3R)-3,4-epoxy-3-methylbut-1-ene (rxn44190)
- 2-(glutathion-S-yl)-2-methylbut-3-en-1-ol <=> GSH + (3R)-3,4-epoxy-3-methylbut-1-ene (rxn45891, EC 4.4.1.34)